3,4-Dihydroxyphenylacetaldehyde (3-hydroxyanthranilate 3,4-dioxygenase, HAAO, UniProt P46952)

Organism: Homo sapiens
Cofactors: Fe2+
EC: 1.13.11.6
Copies in the complex: 2

Function
Catalyzes the oxidative ring opening of 3-hydroxyanthranilate to 2-amino-3-carboxymuconate semialdehyde, which spontaneously cyclizes to quinolinate.

Reactions catalysed
3,4-Dihydroxyphenylacetaldehyde + NAD + Water => 3,4-Dihydroxybenzeneacetic acid + NADH + Hydrogen Ion
3-Hydroxyanthranilic acid + Oxygen => 2-Amino-3-carboxymuconic acid semialdehyde